# BLOC-3
Type: complex
Organism: Homo sapiens
Identifier: SIGNOR-C253
Members: HPS1, HPS4

Curated causal relations that act on it:
- HPS1 (BLOC-3 complex member HPS1) is a component of BLOC-3 (complex).
  Evidence (PMID 20048159; Homo sapiens): Two of these genes, HPS1 and HPS4, encode components of the biogenesis of lysosome-related organelles complex-3 (BLOC-3). Herein we show that recombinant HPS1-HPS4 produced in insect cells can be efficiently isolated as a 1:1 heterodimer.
- HPS4 (BLOC-3 complex member HPS4) is a component of BLOC-3 (complex).
  Evidence (PMID 20048159; Homo sapiens): Two of these genes, HPS1 and HPS4, encode components of the biogenesis of lysosome-related organelles complex-3 (BLOC-3). Herein we show that recombinant HPS1-HPS4 produced in insect cells can be efficiently isolated as a 1:1 heterodimer.